Organism: Shewanella frigidimarina NCIMB 400
Source: RegPrecise 3
Regulator type: RNA regulatory element
Size: 6 genes in 1 operons
Method: comparative genomics reconstruction; positions are relative to the first gene's start codon

Regulated operons:
Operon trpE-trpG-trpD-trpC-trpB-trpA
  Element: ACATGGTGGTGGCAC... at -196 (score 33.6)
  trpE (Sfri_1429): Anthranilate synthase, aminase component (EC 4.1.3.27) # TrpAa
  trpG (Sfri_1428): Anthranilate synthase, amidotransferase component (EC 4.1.3.27) # TrpAb
  trpD (Sfri_1427): Anthranilate phosphoribosyltransferase (EC 2.4.2.18)
  trpC (Sfri_1426): Indole-3-glycerol phosphate synthase (EC 4.1.1.48) / Phosphoribosylanthranilate isomerase (EC 5.3.1.24)
  trpB (Sfri_1425): Tryptophan synthase beta chain (EC 4.2.1.20)
  trpA (Sfri_1424): Tryptophan synthase alpha chain (EC 4.2.1.20)

Regulon: Trp_leader regulon
Biological process: Tryptophan biosynthesis
Regulator family: RF00513
Regulog: Trp_leader - Shewanellaceae
